Arabidopsis Plastidial Glucose-6-Phosphate Transporter GPT1 is Dually Targeted to Peroxisomes via the Endoplasmic Reticulum
The Arabidopsis Plastidial Glucose-6-Phosphate Transporter GPT1 is Dually Targeted to Peroxisomes via the Endoplasmic Reticulum. Marie-Christin Baune, et al. Plant Cell. 2020 May;32(5):1703-1726. PMC7203913, F9

Dual Targeting Model of GPT1 to Plastids and Peroxisomes for Proper OPPP Functioning.(A) GPT1 precursors in the cytosol are covered with chaperons (gray ovals) and co-chaperons Trxh7 and Grxc1 as putative redox sensors/transmitters (orange, reduced state, -SH; yellow, oxidized state, -S-S-). The hydrophobic membrane domains (barrels) of GPT1 are labeled with Roman numerals. Hinge regions of negative net charge (blue) may facilitate ER insertion. Left, In the largely reduced state of the cytosolic glutathion pool (GSH), the N terminus of GPT1 (green) enters the TOC/TIC complex (translocon of the outer/inner chloroplast envelope), the membrane domains (MDs) integrate into the inner envelope membrane (IEM), and the TP is processed (open arrow)/degraded in the stroma (dotted line). Local oxidation (flash sign, open arrow) of the cytosolic glutathion pool (GSSG) likely retains GPT1 in the cytosol via a functional change in the bound redox transmitters (Grxc1 and Trxh7). Whether this involves glutathionylation of 65C in the GPT1 N terminus is unclear (question mark). ER insertion involves the Sec complex and sorting to PerMs via specific peroxins (Pex). BFA blocked the ER import of GPT1. OEM, outer envelope membrane.(B) Scheme of sugar metabolism in a physiological sink state. Suc is cleaved by cytosolic invertase, yielding two hexoses (hex) that are activated by hexokinase (HXK), consuming ATP provided by glycolysis and mitochondrial respiration. In contrast to GPT2, GPT1 imports G6P into both plastids (in exchange for Pi released by GPT2-driven starch synthesis) and peroxisomes (in exchange for Ru5P, which may also enter plastids via GPT1, dashed red arrows), yielding 2 moles of NADPH in the oxidative part of the OPPP. NADP inside peroxisomes is formed by NAD kinase (NADK), which relies on ATP and NAD imported into peroxisomes via PNC (At3g05290; At5g27520) and PXN (At2g39970). The cytosolic OPPP reactions are usually linked via RPE and XPT to the complete pathway in the plastid stroma. Abbreviations: PGL, 6-Phosphogluconolactonase; PGD, 6-phosphogluconate dehydrogenase; RPE, ribulose-phosphate 3-epimerase; RPI, ribose-5-phosphate isomerase.

Candidate Homo sapiens genes, from OCR of the figure and alias matching: GSS, PXN, NADK, G6PD, PGD, RPE
